Curated chemical-gene interactions, Comparative Toxicogenomics Database
Organism: organism not stated

The compound results in decreased activity of protein:
- ACHE (PMID 21237238)

Compound: Mevinphos (MeSH D008799)
